MNXR156232: CDP-ethanolamine: diacylglycerol ethanolamine phosphotransferase (18:2(9Z,12Z)/20:4(5Z,8Z,11Z,14Z))

Reaction: 1,2-Diacyl-sn-glycerol(18:2(9Z,12Z)/20:4(5Z,8Z,11Z,14Z)) (MNXM1091558) + CDP-ethanolamine (MNXM1103456) = Phosphatidylethanolamine(18:2(9Z,12Z)/20:4(5Z,8Z,11Z,14Z)) (MNXM1093895) + CMP (MNXM1103302)
Not balanced or not checked.
Compounds:
- 1,2-Diacyl-sn-glycerol(18:2(9Z,12Z)/20:4(5Z,8Z,11Z,14Z)) (MNXM1091558; biggM:12dgr182n6204n6)
- CDP-ethanolamine (MNXM1103456; chebi:57876), C11H19N4O11P2, charge -1, SMILES NC1=NC(=O)N([C@@H]2O[C@H](COP(=O)([O-])OP(=O)([O-])OCC[NH3+])[C@@H](O)[C@H]2O)C=C1
- Phosphatidylethanolamine(18:2(9Z,12Z)/20:4(5Z,8Z,11Z,14Z)) (MNXM1093895; biggM:pe182n6204n6)
- CMP (MNXM1103302; chebi:60377), C9H12N3O8P, charge -2, SMILES NC1=NC(=O)N([C@@H]2O[C@H](COP(=O)([O-])[O-])[C@@H](O)[C@H]2O)C=C1

The same reaction in each source database:
- BiGG ETHAPT_LNA_ARA_c (CDP-ethanolamine: diacylglycerol ethanolamine phosphotransferase (18:2(9Z,12Z)/20:4(5Z,8Z,11Z,14Z))): CMP C9H12N3O8P + H+ + Phosphatidylethanolamine(18:2(9Z,12Z)/20:4(5Z,8Z,11Z,14Z)) = CDPethanolamine C11H19N4O11P2 + 1,2-Diacyl-sn-glycerol(18:2(9Z,12Z)/20:4(5Z,8Z,11Z,14Z))
